L-threonine degradation via oxydo-reductase pathway in Escherichia coli O9:H4 (strain HS)

Class: Amino-acid degradation

Sub-pathway: glycine from L-threonine
Step 1 of 2: L-threonine 3-dehydrogenase, gene tdh (EcHS_A3828), UniProt A8A681, EC 1.1.1.103
  L-threonine + NAD(+) = (2S)-2-amino-3-oxobutanoate + NADH + H(+) [RHEA:13161]
  Cofactors: Zn(2+)
  Location: Cytoplasm
  Function: Catalyzes the NAD(+)-dependent oxidation of L-threonine to 2-amino-3-ketobutyrate.
  Evidence for the pathway: by sequence model
